aza-(6)-gingerol
Mus musculus, Comparative Toxicogenomics Database, MeSH C562236

Interactions in context:
- aza-(6)-gingerol inhibits the reaction [TNF protein results in decreased expression of ADIPOQ mRNA] (PMID 21851089)
- aza-(6)-gingerol inhibits the reaction [Dietary Fats results in increased expression of INS1 protein] (PMID 21851089)
- aza-(6)-gingerol inhibits the reaction [Dietary Fats results in increased expression of LEP mRNA] (PMID 21851089)
- aza-(6)-gingerol inhibits the reaction [Dietary Fats results in increased expression of LEP protein] (PMID 21851089)
- [Dietary Fats co-treated with aza-(6)-gingerol] results in decreased expression of SREBF1 mRNA (PMID 21851089)
